A lipid-related gene of Danio rerio (LIPID MAPS Proteome Database).

Catalytic Activity: Palmitoyl-CoA + [protein]-L-cysteine = [protein]-S-palmitoyl-L-cysteine + CoA.
Similarity: Belongs to the DHHC palmitoyltransferase family.
Similarity: Contains 1 DHHC-type zinc finger.
Similarity: Contains DHHC-type zinc finger.
GO function: protein-cysteine S-palmitoyltransferase activity (IEA); zinc ion binding (IEA)
GO component: integral component of membrane (IEA)
Domains: Zinc finger, DHHC-type, palmitoyltransferase

Together, these records describe zdhhc9, zinc finger, DHHC-type containing 9 (Danio rerio).